Organism: Homo sapiens

Regulation collected from pathway and interaction resources:
- JUN (Transcription factor Jun) activates [this gene product] [HINT, Wang; PMID 15522880, 18641343]
- TNF (Tumor necrosis factor) inhibits [this gene product] [HPRD, Wang; PMID 3139842]
- Signalling regulators without a cited paper, each activates [this gene product]: ADIPOQ, AMH, ATF3, CD247, CD28, CD3D, CD3E, CD3G, CD4, CD40, CD58, CD80, CD86, CEACAM7, CNTF, CPVL, CST3, CXCL10, CXCL16, EBI3, EIF2AK2, ELANE, EOMES, FOS, FURIN, GLB1, HLA-DRA, HLA-DRB1, IFNA1, IFNA10, IFNA14, IFNA16, IFNA17, IFNA2, IFNA21, IFNA4, IFNA5, IFNA6, IFNA7, IFNA8, IFNAR1, IFNAR2, IFNL1, IGFBP3, IL10, IL12A, IL12B, IL12RB1, IL12RB2, IL15, IL18, IL18R1, IL18RAP, IL2, IL23A, IL23R, IL27, IL27RA, IL6ST, IRF9, JAK2, LBR, LILRB4, LPL, MAPK1, MAPK3, MBP, MOG, MTOR, NCOA1, NFATC1, NFATC2, NFATC3, NOTCH1, RUNX3, SETBP1, STAT3, STAT4, TBX21, TLR2, TNFRSF25, TNFRSF9, TNFSF15, TSHR, TYK2, VIP [Wang]; ATF2, NFKB1 [Cui2007, Wang]
- Signalling regulators without a cited paper, each inhibits [this gene product]: AFP, CALCA, FPR1, GATA3, GHRL, GRHL3, ICAM1, IFNB1, IL4, LTF, MAPK9, NELFCD, NR3C1, PF4, PPP3CA, PPP3CB, PPP3R1, PRDM1, PTPN11, PTPN6, S100A9, SLPI, SOCS1, SOCS2, STAT6, TGFB1, YY1 [Wang]
- STAT1 (Signal transducer and activator of transcription 1-alpha/beta) activates (majority of sources) or inhibits [this gene product] [CytReg, ExTRI, KEGG, RegNetwork, TRED, TRRUST, DoRothEA confidence A; PMID 10201928, 10373559, 10440232, 10585866, 10707961, 10713330, 10830295, 10881178, 10982806, 11390994, 11416037, 12052885, 12130529, 12223098, 12403783, 12493643, 12759422, 12893768, 13678429, 14735146, 15055356, 15217838, 15931263, 16162660, 16195385, 16380218, 16785492, 17016440, 17105733, 17270146, 17283162, 17558024, 17689680, 17878383, 1833631, 18616672, 18787082, 18802113, 19124156, 19262492, 19476491, 19929594, 19935876, 20004484, 21039465, 21178011, 21530491, 22767256, 23419754, 23582260, 23645984, 23740952, 24200694, 24478085, 26170288, 7565811, 7619083, 7796811, 7957928, 8509377, 8647290, 8823363, 8990168, 9059994, 9218597, 9271410, 9491997, 9548487, 9748323, 9880553]
- TBX21 (T-box transcription factor TBX21) induces transcription of [this gene product] [CytReg, DoRothEA-A, ExTRI, GOA, KEGG, NTNU.Curated, SIGNOR, TRRUST, DoRothEA confidence A; PMID 10761931, 12370350, 12893768, 12938094, 15007632, 15684054, 15684083, 16434488, 16473879, 16498264, 16520391, 16713975, 16737784, 16785492, 17195845, 17301952, 17541280, 17624433, 17705132, 17923685, 18178806, 19286569, 19348920, 19631565, 19818655, 19879772, 20056084, 20574006, 20977921, 21151104, 21507199, 21518797, 21540308, 21624129, 21642544, 21983879, 22078635, 22521571, 22772450, 23041064, 23232398, 23334414, 23616576, 23761633, 23768572, 24006458, 24584090, 24752800, 26714756, 26749212, 27226296, 27324129]
- NFKB1 complex induces transcription of [this gene product] [CytReg, DoRothEA-A, ExTRI, GEREDB, HTRI, NTNU.Curated, TRRUST; PMID 10075983, 10227974, 10926836, 10982806, 12138131, 12403783, 12424703, 12757742, 12759422, 12842891, 12902482, 14572641, 14678201, 1542667, 15728492, 16024790, 16481345, 16609073, 16931033, 17035338, 17407192, 17556653, 17699163, 17878383, 18046562, 18690006, 18720042, 1906051, 19338980, 19732956, 20643337, 21224476, 21243522, 21530491, 21642544, 23195252, 23667107, 7499267, 8634139, 8641346, 8982782, 9169460, 9374532, 9888295]
- NFKB1+NFKB2 complex induces transcription of [this gene product] [CytReg, DoRothEA-A, ExTRI, GEREDB, HTRI, NTNU.Curated, TRRUST; PMID 10075983, 10227974, 10926836, 10982806, 12138131, 12403783, 12424703, 12757742, 12759422, 12842891, 12902482, 14572641, 14678201, 1542667, 15728492, 16024790, 16481345, 16609073, 16931033, 17035338, 17407192, 17556653, 17699163, 17878383, 18046562, 18690006, 18720042, 1906051, 19338980, 19732956, 20643337, 21224476, 21243522, 21530491, 21642544, 23195252, 23667107, 7499267, 8634139, 8641346, 8982782, 9169460, 9374532, 9888295]
- NFKB1+REL complex induces transcription of [this gene product] [CytReg, DoRothEA-A, ExTRI, GEREDB, HTRI, NTNU.Curated, TRRUST; PMID 10075983, 10227974, 10926836, 10982806, 12138131, 12403783, 12424703, 12757742, 12759422, 12842891, 12902482, 14572641, 14678201, 1542667, 15728492, 16024790, 16481345, 16609073, 16931033, 17035338, 17407192, 17556653, 17699163, 17878383, 18046562, 18690006, 18720042, 1906051, 19338980, 19732956, 20643337, 21224476, 21243522, 21530491, 21642544, 23195252, 23667107, 7499267, 8634139, 8641346, 8982782, 9169460, 9374532, 9888295]
- NFKB1+RELA complex induces transcription of [this gene product] [CytReg, DoRothEA-A, ExTRI, GEREDB, HTRI, NTNU.Curated, TRRUST; PMID 10075983, 10227974, 10926836, 10982806, 12138131, 12403783, 12424703, 12757742, 12759422, 12842891, 12902482, 14572641, 14678201, 1542667, 15728492, 16024790, 16481345, 16609073, 16931033, 17035338, 17407192, 17556653, 17699163, 17878383, 18046562, 18690006, 18720042, 1906051, 19338980, 19732956, 20643337, 21224476, 21243522, 21530491, 21642544, 23195252, 23667107, 7499267, 8634139, 8641346, 8982782, 9169460, 9374532, 9888295]
- NFKB1+RELB complex induces transcription of [this gene product] [CytReg, DoRothEA-A, ExTRI, GEREDB, HTRI, NTNU.Curated, TRRUST; PMID 10075983, 10227974, 10926836, 10982806, 12138131, 12403783, 12424703, 12757742, 12759422, 12842891, 12902482, 14572641, 14678201, 1542667, 15728492, 16024790, 16481345, 16609073, 16931033, 17035338, 17407192, 17556653, 17699163, 17878383, 18046562, 18690006, 18720042, 1906051, 19338980, 19732956, 20643337, 21224476, 21243522, 21530491, 21642544, 23195252, 23667107, 7499267, 8634139, 8641346, 8982782, 9169460, 9374532, 9888295]
- NFKB2 complex induces transcription of [this gene product] [CytReg, DoRothEA-A, ExTRI, GEREDB, HTRI, NTNU.Curated, TRRUST; PMID 10075983, 10227974, 10926836, 10982806, 12138131, 12403783, 12424703, 12757742, 12759422, 12842891, 12902482, 14572641, 14678201, 1542667, 15728492, 16024790, 16481345, 16609073, 16931033, 17035338, 17407192, 17556653, 17699163, 17878383, 18046562, 18690006, 18720042, 1906051, 19338980, 19732956, 20643337, 21224476, 21243522, 21530491, 21642544, 23195252, 23667107, 7499267, 8634139, 8641346, 8982782, 9169460, 9374532, 9888295]
- NFKB2+REL complex induces transcription of [this gene product] [CytReg, DoRothEA-A, ExTRI, GEREDB, HTRI, NTNU.Curated, TRRUST; PMID 10075983, 10227974, 10926836, 10982806, 12138131, 12403783, 12424703, 12757742, 12759422, 12842891, 12902482, 14572641, 14678201, 1542667, 15728492, 16024790, 16481345, 16609073, 16931033, 17035338, 17407192, 17556653, 17699163, 17878383, 18046562, 18690006, 18720042, 1906051, 19338980, 19732956, 20643337, 21224476, 21243522, 21530491, 21642544, 23195252, 23667107, 7499267, 8634139, 8641346, 8982782, 9169460, 9374532, 9888295]
- NFKB2+RELA complex induces transcription of [this gene product] [CytReg, DoRothEA-A, ExTRI, GEREDB, HTRI, NTNU.Curated, TRRUST; PMID 10075983, 10227974, 10926836, 10982806, 12138131, 12403783, 12424703, 12757742, 12759422, 12842891, 12902482, 14572641, 14678201, 1542667, 15728492, 16024790, 16481345, 16609073, 16931033, 17035338, 17407192, 17556653, 17699163, 17878383, 18046562, 18690006, 18720042, 1906051, 19338980, 19732956, 20643337, 21224476, 21243522, 21530491, 21642544, 23195252, 23667107, 7499267, 8634139, 8641346, 8982782, 9169460, 9374532, 9888295]
- NFKB2+RELB complex induces transcription of [this gene product] [CytReg, DoRothEA-A, ExTRI, GEREDB, HTRI, NTNU.Curated, TRRUST; PMID 10075983, 10227974, 10926836, 10982806, 12138131, 12403783, 12424703, 12757742, 12759422, 12842891, 12902482, 14572641, 14678201, 1542667, 15728492, 16024790, 16481345, 16609073, 16931033, 17035338, 17407192, 17556653, 17699163, 17878383, 18046562, 18690006, 18720042, 1906051, 19338980, 19732956, 20643337, 21224476, 21243522, 21530491, 21642544, 23195252, 23667107, 7499267, 8634139, 8641346, 8982782, 9169460, 9374532, 9888295]
- REL complex induces transcription of [this gene product] [CytReg, DoRothEA-A, ExTRI, GEREDB, HTRI, NTNU.Curated, TRRUST; PMID 10075983, 10227974, 10926836, 10982806, 12138131, 12403783, 12424703, 12757742, 12759422, 12842891, 12902482, 14572641, 14678201, 1542667, 15728492, 16024790, 16481345, 16609073, 16931033, 17035338, 17407192, 17556653, 17699163, 17878383, 18046562, 18690006, 18720042, 1906051, 19338980, 19732956, 20643337, 21224476, 21243522, 21530491, 21642544, 23195252, 23667107, 7499267, 8634139, 8641346, 8982782, 9169460, 9374532, 9888295]
- RELA complex induces transcription of [this gene product] [CytReg, DoRothEA-A, ExTRI, GEREDB, HTRI, NTNU.Curated, TRRUST; PMID 10075983, 10227974, 10926836, 10982806, 12138131, 12403783, 12424703, 12757742, 12759422, 12842891, 12902482, 14572641, 14678201, 1542667, 15728492, 16024790, 16481345, 16609073, 16931033, 17035338, 17407192, 17556653, 17699163, 17878383, 18046562, 18690006, 18720042, 1906051, 19338980, 19732956, 20643337, 21224476, 21243522, 21530491, 21642544, 23195252, 23667107, 7499267, 8634139, 8641346, 8982782, 9169460, 9374532, 9888295]
- RELA+RELB complex induces transcription of [this gene product] [CytReg, DoRothEA-A, ExTRI, GEREDB, HTRI, NTNU.Curated, TRRUST; PMID 10075983, 10227974, 10926836, 10982806, 12138131, 12403783, 12424703, 12757742, 12759422, 12842891, 12902482, 14572641, 14678201, 1542667, 15728492, 16024790, 16481345, 16609073, 16931033, 17035338, 17407192, 17556653, 17699163, 17878383, 18046562, 18690006, 18720042, 1906051, 19338980, 19732956, 20643337, 21224476, 21243522, 21530491, 21642544, 23195252, 23667107, 7499267, 8634139, 8641346, 8982782, 9169460, 9374532, 9888295]
- RELB complex induces transcription of [this gene product] [CytReg, DoRothEA-A, ExTRI, GEREDB, HTRI, NTNU.Curated, TRRUST; PMID 10075983, 10227974, 10926836, 10982806, 12138131, 12403783, 12424703, 12757742, 12759422, 12842891, 12902482, 14572641, 14678201, 1542667, 15728492, 16024790, 16481345, 16609073, 16931033, 17035338, 17407192, 17556653, 17699163, 17878383, 18046562, 18690006, 18720042, 1906051, 19338980, 19732956, 20643337, 21224476, 21243522, 21530491, 21642544, 23195252, 23667107, 7499267, 8634139, 8641346, 8982782, 9169460, 9374532, 9888295]
- REL+RELA complex induces transcription of [this gene product] [CytReg, DoRothEA-A, ExTRI, GEREDB, HTRI, NTNU.Curated, TRRUST; PMID 10075983, 10227974, 10926836, 10982806, 12138131, 12403783, 12424703, 12757742, 12759422, 12842891, 12902482, 14572641, 14678201, 1542667, 15728492, 16024790, 16481345, 16609073, 16931033, 17035338, 17407192, 17556653, 17699163, 17878383, 18046562, 18690006, 18720042, 1906051, 19338980, 19732956, 20643337, 21224476, 21243522, 21530491, 21642544, 23195252, 23667107, 7499267, 8634139, 8641346, 8982782, 9169460, 9374532, 9888295]
- REL+RELB complex induces transcription of [this gene product] [CytReg, DoRothEA-A, ExTRI, GEREDB, HTRI, NTNU.Curated, TRRUST; PMID 10075983, 10227974, 10926836, 10982806, 12138131, 12403783, 12424703, 12757742, 12759422, 12842891, 12902482, 14572641, 14678201, 1542667, 15728492, 16024790, 16481345, 16609073, 16931033, 17035338, 17407192, 17556653, 17699163, 17878383, 18046562, 18690006, 18720042, 1906051, 19338980, 19732956, 20643337, 21224476, 21243522, 21530491, 21642544, 23195252, 23667107, 7499267, 8634139, 8641346, 8982782, 9169460, 9374532, 9888295]
- IRF1 (Interferon regulatory factor 1) induces transcription of [this gene product] [ExTRI, TRRUST, DoRothEA confidence D; PMID 10075021, 10334391, 10404391, 10454342, 10714548, 10926836, 11564890, 11777545, 12052885, 12429737, 12479817, 12493643, 12517966, 12781715, 13678429, 1374362, 14735146, 14993214, 15860458, 16135520, 16824573, 16931033, 17018642, 17036321, 17293456, 19929594, 20400850, 20861350, 23419754, 23811275, 7509445, 7823961, 9164960, 9193655, 9491997]
- FOSB+JUN complex induces transcription of [this gene product] [CytReg, DoRothEA-A, ExTRI, HTRI, NTNU.Curated, TFactS, TRRUST; PMID 10975835, 11112784, 11801649, 11943142, 12626576, 12836278, 12842891, 1314139, 14734615, 15187132, 15522880, 16302211, 16713974, 18641343, 18720042, 18802113, 19285436, 20006311, 20304822, 22123848, 7759501, 8756632, 9174598, 9545284, 9558063]
- FOSB+JUNB complex induces transcription of [this gene product] [CytReg, DoRothEA-A, ExTRI, HTRI, NTNU.Curated, TFactS, TRRUST; PMID 10975835, 11112784, 11801649, 11943142, 12626576, 12836278, 12842891, 1314139, 14734615, 15187132, 15522880, 16302211, 16713974, 18641343, 18720042, 18802113, 19285436, 20006311, 20304822, 22123848, 7759501, 8756632, 9174598, 9545284, 9558063]
- FOSB+JUND complex induces transcription of [this gene product] [CytReg, DoRothEA-A, ExTRI, HTRI, NTNU.Curated, TFactS, TRRUST; PMID 10975835, 11112784, 11801649, 11943142, 12626576, 12836278, 12842891, 1314139, 14734615, 15187132, 15522880, 16302211, 16713974, 18641343, 18720042, 18802113, 19285436, 20006311, 20304822, 22123848, 7759501, 8756632, 9174598, 9545284, 9558063]
- FOSL1+JUN complex induces transcription of [this gene product] [CytReg, DoRothEA-A, ExTRI, HTRI, NTNU.Curated, TFactS, TRRUST; PMID 10975835, 11112784, 11801649, 11943142, 12626576, 12836278, 12842891, 1314139, 14734615, 15187132, 15522880, 16302211, 16713974, 18641343, 18720042, 18802113, 19285436, 20006311, 20304822, 22123848, 7759501, 8756632, 9174598, 9545284, 9558063]
- FOSL1+JUNB complex induces transcription of [this gene product] [CytReg, DoRothEA-A, ExTRI, HTRI, NTNU.Curated, TFactS, TRRUST; PMID 10975835, 11112784, 11801649, 11943142, 12626576, 12836278, 12842891, 1314139, 14734615, 15187132, 15522880, 16302211, 16713974, 18641343, 18720042, 18802113, 19285436, 20006311, 20304822, 22123848, 7759501, 8756632, 9174598, 9545284, 9558063]
- FOSL1+JUND complex induces transcription of [this gene product] [CytReg, DoRothEA-A, ExTRI, HTRI, NTNU.Curated, TFactS, TRRUST; PMID 10975835, 11112784, 11801649, 11943142, 12626576, 12836278, 12842891, 1314139, 14734615, 15187132, 15522880, 16302211, 16713974, 18641343, 18720042, 18802113, 19285436, 20006311, 20304822, 22123848, 7759501, 8756632, 9174598, 9545284, 9558063]
- FOSL2+JUN complex induces transcription of [this gene product] [CytReg, DoRothEA-A, ExTRI, HTRI, NTNU.Curated, TFactS, TRRUST; PMID 10975835, 11112784, 11801649, 11943142, 12626576, 12836278, 12842891, 1314139, 14734615, 15187132, 15522880, 16302211, 16713974, 18641343, 18720042, 18802113, 19285436, 20006311, 20304822, 22123848, 7759501, 8756632, 9174598, 9545284, 9558063]
- FOSL2+JUNB complex induces transcription of [this gene product] [CytReg, DoRothEA-A, ExTRI, HTRI, NTNU.Curated, TFactS, TRRUST; PMID 10975835, 11112784, 11801649, 11943142, 12626576, 12836278, 12842891, 1314139, 14734615, 15187132, 15522880, 16302211, 16713974, 18641343, 18720042, 18802113, 19285436, 20006311, 20304822, 22123848, 7759501, 8756632, 9174598, 9545284, 9558063]
- FOSL2+JUND complex induces transcription of [this gene product] [CytReg, DoRothEA-A, ExTRI, HTRI, NTNU.Curated, TFactS, TRRUST; PMID 10975835, 11112784, 11801649, 11943142, 12626576, 12836278, 12842891, 1314139, 14734615, 15187132, 15522880, 16302211, 16713974, 18641343, 18720042, 18802113, 19285436, 20006311, 20304822, 22123848, 7759501, 8756632, 9174598, 9545284, 9558063]
- FOS+JUN complex induces transcription of [this gene product] [CytReg, DoRothEA-A, ExTRI, HTRI, NTNU.Curated, TFactS, TRRUST; PMID 10975835, 11112784, 11801649, 11943142, 12626576, 12836278, 12842891, 1314139, 14734615, 15187132, 15522880, 16302211, 16713974, 18641343, 18720042, 18802113, 19285436, 20006311, 20304822, 22123848, 7759501, 8756632, 9174598, 9545284, 9558063]
- FOS+JUNB complex induces transcription of [this gene product] [CytReg, DoRothEA-A, ExTRI, HTRI, NTNU.Curated, TFactS, TRRUST; PMID 10975835, 11112784, 11801649, 11943142, 12626576, 12836278, 12842891, 1314139, 14734615, 15187132, 15522880, 16302211, 16713974, 18641343, 18720042, 18802113, 19285436, 20006311, 20304822, 22123848, 7759501, 8756632, 9174598, 9545284, 9558063]
- FOS+JUND complex induces transcription of [this gene product] [CytReg, DoRothEA-A, ExTRI, HTRI, NTNU.Curated, TFactS, TRRUST; PMID 10975835, 11112784, 11801649, 11943142, 12626576, 12836278, 12842891, 1314139, 14734615, 15187132, 15522880, 16302211, 16713974, 18641343, 18720042, 18802113, 19285436, 20006311, 20304822, 22123848, 7759501, 8756632, 9174598, 9545284, 9558063]
- JUN complex induces transcription of [this gene product] [CytReg, DoRothEA-A, ExTRI, HTRI, NTNU.Curated, TFactS, TRRUST; PMID 10975835, 11112784, 11801649, 11943142, 12626576, 12836278, 12842891, 1314139, 14734615, 15187132, 15522880, 16302211, 16713974, 18641343, 18720042, 18802113, 19285436, 20006311, 20304822, 22123848, 7759501, 8756632, 9174598, 9545284, 9558063]
- JUNB complex induces transcription of [this gene product] [CytReg, DoRothEA-A, ExTRI, HTRI, NTNU.Curated, TFactS, TRRUST; PMID 10975835, 11112784, 11801649, 11943142, 12626576, 12836278, 12842891, 1314139, 14734615, 15187132, 15522880, 16302211, 16713974, 18641343, 18720042, 18802113, 19285436, 20006311, 20304822, 22123848, 7759501, 8756632, 9174598, 9545284, 9558063]
- JUNB+JUND complex induces transcription of [this gene product] [CytReg, DoRothEA-A, ExTRI, HTRI, NTNU.Curated, TFactS, TRRUST; PMID 10975835, 11112784, 11801649, 11943142, 12626576, 12836278, 12842891, 1314139, 14734615, 15187132, 15522880, 16302211, 16713974, 18641343, 18720042, 18802113, 19285436, 20006311, 20304822, 22123848, 7759501, 8756632, 9174598, 9545284, 9558063]
- JUND complex induces transcription of [this gene product] [CytReg, DoRothEA-A, ExTRI, HTRI, NTNU.Curated, TFactS, TRRUST; PMID 10975835, 11112784, 11801649, 11943142, 12626576, 12836278, 12842891, 1314139, 14734615, 15187132, 15522880, 16302211, 16713974, 18641343, 18720042, 18802113, 19285436, 20006311, 20304822, 22123848, 7759501, 8756632, 9174598, 9545284, 9558063]
- JUN+JUNB complex induces transcription of [this gene product] [CytReg, DoRothEA-A, ExTRI, HTRI, NTNU.Curated, TFactS, TRRUST; PMID 10975835, 11112784, 11801649, 11943142, 12626576, 12836278, 12842891, 1314139, 14734615, 15187132, 15522880, 16302211, 16713974, 18641343, 18720042, 18802113, 19285436, 20006311, 20304822, 22123848, 7759501, 8756632, 9174598, 9545284, 9558063]
- JUN+JUND complex induces transcription of [this gene product] [CytReg, DoRothEA-A, ExTRI, HTRI, NTNU.Curated, TFactS, TRRUST; PMID 10975835, 11112784, 11801649, 11943142, 12626576, 12836278, 12842891, 1314139, 14734615, 15187132, 15522880, 16302211, 16713974, 18641343, 18720042, 18802113, 19285436, 20006311, 20304822, 22123848, 7759501, 8756632, 9174598, 9545284, 9558063]
- STAT4 (Signal transducer and activator of transcription 4) induces transcription of [this gene product] [CytReg, ExTRI, GEREDB, KEGG, RegNetwork, TRED, TRRUST, DoRothEA confidence A; PMID 10097133, 11449378, 11801649, 12594853, 12759422, 12893768, 12902482, 14734615, 15251440, 15522880, 16301617, 16717115, 17110450, 19359411, 19710469, 20574006, 20620946, 23761633, 24415943, 25589075, 26123499, 9558063, 9642277]
- JUN (Transcription factor Jun) induces transcription of [this gene product] [CytReg, DoRothEA-A, ExTRI, HTRI, HTRIdb, KEGG, NTNU.Curated, TFactS, TRRUST, DoRothEA confidence A; PMID 11801649, 11943142, 12626576, 12836278, 1314139, 14734615, 15187132, 15522880, 16713974, 17105733, 17556653, 18641343, 19265145, 20006311, 20304822, 22123848, 22351517, 22413812, 7759501, 8756632, 9558063]
- RELA (Transcription factor p65) induces transcription of [this gene product] [CytReg, DoRothEA-A, ExTRI, GEREDB, HTRI, HTRIdb, KEGG, TRRUST, DoRothEA confidence A; PMID 10075983, 10227974, 12105194, 12757742, 12759422, 12842891, 14662860, 17035338, 17407192, 18690006, 19732956, 19929594, 20643337, 21224476, 21243522, 23195252, 23667107, 9374532]
- CREB1 (Cyclic AMP-responsive element-binding protein 1) activates (majority of sources) or inhibits [this gene product] [CytReg, DoRothEA-A, ExTRI, HTRI, HTRIdb, NTNU.Curated, Pavlidis2021, RegNetwork, TFactS, TRED, TRRD, TRRUST, DoRothEA confidence A; PMID 11907114, 12626576, 12928400, 15879136, 16713974, 18641343, 20006311, 20685939, 20979795, 22413812, 7759501, 9503023, 9834094]
- NFATC2 (Nuclear factor of activated T-cells, cytoplasmic 2) induces transcription of [this gene product] [CytReg, ExTRI, IntAct, KEGG, TRRUST, DoRothEA confidence A; PMID 10894164, 11520798, 12836278, 12842891, 15684054, 16237086, 18217957, 18962896, 21624129, 22123848, 22427656, 22844476, 23616576]
- NFKB1 (Nuclear factor NF-kappa-B p105 subunit) induces transcription of [this gene product] [CytReg, DoRothEA-A, ExTRI, HTRI, HTRIdb, KEGG, NTNU.Curated, RegNetwork, TRED, TRRUST, DoRothEA confidence A; PMID 10227974, 12757742, 12759422, 14662860, 16481345, 17407192, 17556653, 18690006, 19732956, 21224476, 21243522, 21642544, 9374532]
- GATA3 (Trans-acting T-cell-specific transcription factor GATA-3) induces transcription of [this gene product] [CytReg, DoRothEA-A, ExTRI, HTRI, HTRIdb, PAZAR, TRRUST, DoRothEA confidence A; PMID 11970994, 15251440, 16520391, 17717199, 19648923, 20193034, 20399120, 20636338, 21507199, 21632975, 23232398, 8228802]
- STAT6 (Signal transducer and activator of transcription 6) represses transcription of [this gene product] [CytReg, ExTRI, GEREDB; PMID 10201928, 10528163, 10626890, 10982806, 16621996, 17878383, 22078635, 24968940, 7635985, 9548487]
- EOMES (Eomesodermin homolog) induces transcription of [this gene product] [CytReg, ExTRI, TRRUST, DoRothEA confidence D; PMID 17301952, 18178806, 20056084, 22078635, 23609452, 23768572, 24006458, 26749212, 27324129]
- FOS (Protein c-Fos) induces transcription of [this gene product] [CytReg, ExTRI, KEGG; PMID 12432566, 12842891, 16713974, 19285436, 7759501, 8756632]
- FOXP3 (Forkhead box protein P3) represses transcription of [this gene product] [CytReg, ExTRI, GEREDB, HTRIdb, IntAct, NTNU.Curated, DoRothEA confidence D; PMID 17028180, 17377532, 19877017, 20308632, 23543754, 20554955]
- PRDM1 (PR domain zinc finger protein 1) represses transcription of [this gene product] [ExTRI, GEREDB, NTNU.Curated; PMID 18025207, 18684923, 19828629, 20944005, 22585398, 24584090]
- REL (Proto-oncogene c-Rel) induces transcription of [this gene product] [CytReg, DoRothEA-A, ExTRI, HTRI, HTRIdb, RegNetwork, TRED, DoRothEA confidence A; PMID 1542667, 16481345, 17012234, 23195252, 7957928, 9374532]
- SP1 (Transcription factor Sp1) induces transcription of [this gene product] [CytReg, ExTRI; PMID 12576336, 17023546, 18793716, 24019072, 8756632, 9503023]
- ATF3 (Cyclic AMP-dependent transcription factor ATF-3) induces transcription of [this gene product] [CytReg, ExTRI, TRRUST, DoRothEA confidence D; PMID 18268321, 18802113, 20002170, 20304822, 24951825]
- STAT5A (Signal transducer and activator of transcription 5A) induces transcription of [this gene product] [CytReg, ExTRI, RegNetwork, TRED, TRRUST, DoRothEA confidence A; PMID 12759422, 15528362, 7796811, 7875295, 9831114]
- ATF2 (Cyclic AMP-dependent transcription factor ATF-2) induces transcription of [this gene product] [CytReg, DoRothEA-A, ExTRI, HTRI, HTRIdb, NTNU.Curated, RegNetwork, TRED, TRRUST, DoRothEA confidence A; PMID 12836278, 18641343, 20006311, 20304822]
- BCL6 (B-cell lymphoma 6 protein) induces transcription of [this gene product] [CytReg, ExTRI, GEREDB; PMID 12097386, 19631565, 21518797, 22585398]
- EZH2 (Histone-lysine N-methyltransferase EZH2) induces transcription of [this gene product] [CytReg, ExTRI; PMID 17911618, 21624129, 21674483, 22563434]
- NFATC1 (Nuclear factor of activated T-cells, cytoplasmic 1) induces transcription of [this gene product] [CytReg, GEREDB, KEGG, NTNU.Curated, TRRUST, DoRothEA confidence A; PMID 11994444, 12836278, 12842891, 9374532]
- STAT3 (Signal transducer and activator of transcription 3) activates (majority of sources) or inhibits [this gene product] [CytReg, TRRUST, DoRothEA confidence D; PMID 12759422, 15522880, 18616672, 26170288]
- ATF1 (Cyclic AMP-dependent transcription factor ATF-1) induces transcription of [this gene product] [CytReg, ExTRI, NTNU.Curated; PMID 12836278, 18641343, 9834094]
- PPARA (Peroxisome proliferator-activated receptor alpha) represses transcription of [this gene product] [ExTRI, GEREDB, NTNU.Curated; PMID 12816998, 14580308, 17981503]
- RUNX1 (Runt-related transcription factor 1) induces transcription of [this gene product] [CytReg, ExTRI, GEREDB, IntAct, Pavlidis2021, DoRothEA confidence D; PMID 17195845, 17377532, 19689732]
- RUNX3 (Runt-related transcription factor 3) induces transcription of [this gene product] [CytReg, ExTRI, NTNU.Curated; PMID 17195845, 19139168, 20574006]
- BHLHE40 (Class E basic helix-loop-helix protein 40) induces transcription of [this gene product] [CytReg, GEREDB; PMID 19589260, 27226296]
- EGR1 (Early growth response protein 1) induces transcription of [this gene product] [CytReg, ExTRI, RegNetwork, TRED, TRRUST, DoRothEA confidence A; PMID 19915002, 8900159]
- IKZF1 (DNA-binding protein Ikaros) induces transcription of [this gene product] [CytReg, ExTRI, GEREDB, NTNU.Curated; PMID 19828627, 19923223]
- IRF4 (Interferon regulatory factor 4) induces transcription of [this gene product] [CytReg, ExTRI; PMID 20674401, 21816905]
- PPARG (Peroxisome proliferator-activated receptor gamma) induces transcription of [this gene product] [CytReg, ExTRI, NTNU.Curated; PMID 15187132, 19160541]
- PROX1 (Prospero homeobox protein 1) represses transcription of [this gene product] [CytReg, ExTRI, GEREDB, SIGNOR, TRRUST, DoRothEA confidence D; PMID 19160541, 20064070]
- RFX5 (DNA-binding protein RFX5) induces transcription of [this gene product] [ExTRI, TRRUST, DoRothEA confidence D; PMID 12968017, 15247294]
- STAT5B (Signal transducer and activator of transcription 5B) induces transcription of [this gene product] [CytReg, RegNetwork, TRED, TRRUST, DoRothEA confidence A; PMID 12759422, 15528362]
- TCF7 (Transcription factor 7) induces transcription of [this gene product] [CytReg, ExTRI, NTNU.Curated; PMID 19648923, 26714756]
- USF1 (Upstream stimulatory factor 1) represses transcription of [this gene product] [CytReg, ExTRI, RegNetwork, TRED, TRRUST, DoRothEA confidence A; PMID 21050451, 8900159]
- YY1 (Transcriptional repressor protein YY1) activates (majority of sources) or inhibits [this gene product] [CytReg, ExTRI, NTNU.Curated, TRRUST, DoRothEA confidence D; PMID 12836278, 8756632]
- CREM (cAMP-responsive element modulator) induces transcription of [this gene product] [CytReg, ExTRI; PMID 9545284]
- CTCF (Transcriptional repressor CTCF) induces transcription of [this gene product] [CytReg, GEREDB, PAZAR, DoRothEA confidence D; PMID 19818655]
- EP300 (Histone acetyltransferase p300) induces transcription of [this gene product] [TRRUST; PMID 12836278]
- ETV5 (ETS translocation variant 5) induces transcription of [this gene product] [ExTRI, NTNU.Curated; PMID 10097133]
- GATA1 (Erythroid transcription factor) induces transcription of [this gene product] [NTNU.Curated, TRRUST, DoRothEA confidence D; PMID 12836278]
- HMBOX1 (Homeobox-containing protein 1) activates (majority of sources) or inhibits [this gene product] [CytReg, ExTRI, GOA, SIGNOR; PMID 21839858]
- ID1 (DNA-binding protein inhibitor ID-1) induces transcription of [this gene product] [CytReg, GEREDB; PMID 17012234]
- IRF3 (Interferon regulatory factor 3) induces transcription of [this gene product] [GOA; PMID 9660935]
- MSC (Musculin) induces transcription of [this gene product] [TRRUST, DoRothEA confidence D; PMID 19561533]
- MYCN (N-myc proto-oncogene protein) induces transcription of [this gene product] [TRRUST, DoRothEA confidence D; PMID 9570357]
- NFIL3 (Nuclear factor interleukin-3-regulated protein) induces transcription of [this gene product] [ExTRI, TRRUST, DoRothEA confidence D; PMID 7565758]
- PARP1 (Poly [ADP-ribose] polymerase 1) regulates transcription of [this gene product] [TRRUST; PMID 17177976]
- RORC (Nuclear receptor ROR-gamma) induces transcription of [this gene product] [ExTRI, NTNU.Curated; PMID 20427770]
- RXRB (Retinoic acid receptor RXR-beta) induces transcription of [this gene product] [CytReg; PMID 9808170]
- SMAD2 (SMAD family member 2) induces transcription of [this gene product] [CytReg, ExTRI, NTNU.Curated; PMID 16713975]
- SMAD3 (SMAD family member 3) induces transcription of [this gene product] [CytReg, ExTRI, NTNU.Curated; PMID 16713975]
- SMAD4 (SMAD family member 4) induces transcription of [this gene product] [CytReg, ExTRI, NTNU.Curated; PMID 16713975]
- TFAP4 (Transcription factor AP-4) induces transcription of [this gene product] [ExTRI, GEREDB, NTNU.Curated, TRRUST, DoRothEA confidence D; PMID 12836278]
- TRIM28 (Transcription intermediary factor 1-beta) induces transcription of [this gene product] [IntAct; PMID 23543754]
- VDR (Vitamin D3 receptor) induces transcription of [this gene product] [CytReg; PMID 9808170]
- hsa-miR-29b targets the mRNA of [this gene product] [miRTarBase; PMID 22772450, 27812842]
- hsa-miR-125a targets the mRNA of [this gene product] [miRTarBase; PMID 24759737]
- hsa-miR-15a-5p targets the mRNA of [this gene product] [miRTarBase; PMID 22379033]
- hsa-miR-15b targets the mRNA of [this gene product] [miRTarBase; PMID 22379033]
- hsa-miR-16 targets the mRNA of [this gene product] [miRTarBase; PMID 22379033]
- hsa-miR-181a-5p targets the mRNA of [this gene product] [miRTarBase; PMID 24704866]
- hsa-miR-24-3p targets the mRNA of [this gene product] [miRTarBase; PMID 24704866]
- hsa-miR-27a targets the mRNA of [this gene product] [miRTarBase; PMID 24725595]
- hsa-miR-409-3p targets the mRNA of [this gene product] [miRTarBase; PMID 23360331]
- Small molecules without a cited paper, each acts on [this gene product]: 444795, 460612, 5460769, 5865, 6918992, 9935639 [CancerDrugsDB]
- Binding partners, no direction known: [this gene product] [HINT, HPRD; PMID 10860730, 10986460, 11250200, 1902591, 30814731]

Intercellular roles and location: extracellular, intracellular, ligand, secreted
SIGNOR pathways: Macrophage polarization; SARS-CoV CYTOKINE STORM; Thyroid Hormone Metabolism
SignaLink pathways: JAK/STAT

Target: IFNG
Identifier: P01579
Protein name: Interferon gamma